2-(2-chloro-4-iodophenylamino)-N-cyclopropylmethoxy-3,4-difluorobenzamide
organism not stated, Comparative Toxicogenomics Database, MeSH C120227

2-(2-chloro-4-iodophenylamino)-N-cyclopropylmethoxy-3,4-difluorobenzamide results in decreased activity of protein:
- MAP2K1, MAP2K2 (PMID 16261397)
- MAPK1, MAPK3 (PMID 22454534)

Interactions in context:
- 2-(2-chloro-4-iodophenylamino)-N-cyclopropylmethoxy-3,4-difluorobenzamide promotes the reaction [IL6 protein results in increased phosphorylation of and results in increased activity of STAT3 protein] (PMID 23782265)

Effects on cell and tissue processes:
- 2-(2-chloro-4-iodophenylamino)-N-cyclopropylmethoxy-3,4-difluorobenzamide inhibits the reaction [BCL2 inhibits the reaction [ethyl 2-amino-6-bromo-4-(1-cyano-2-ethoxy-2-oxoethyl)-4H-chromene-3-carboxylate results in increased apoptotic process]], in Bone Marrow, Cell Line, Tumor (PMID 11964319)
- 2-(2-chloro-4-iodophenylamino)-N-cyclopropylmethoxy-3,4-difluorobenzamide promotes the reaction [BCL2 mutant form results in increased apoptotic process], in Bone Marrow, Cell Line, Tumor (PMID 11964319)
- 2-(2-chloro-4-iodophenylamino)-N-cyclopropylmethoxy-3,4-difluorobenzamide promotes the reaction [ethyl 2-amino-6-bromo-4-(1-cyano-2-ethoxy-2-oxoethyl)-4H-chromene-3-carboxylate results in increased apoptotic process], in Bone Marrow, Cell Line, Tumor (PMID 11964319)
- 2-(2-chloro-4-iodophenylamino)-N-cyclopropylmethoxy-3,4-difluorobenzamide promotes the reaction [ethyl 2-amino-6-bromo-4-(1-cyano-2-ethoxy-2-oxoethyl)-4H-chromene-3-carboxylate results in decreased cell population proliferation], in Bone Marrow, Cell Line, Tumor (PMID 11964319)
